Organisms with evidence: Pinus sylvestris
Source: PlantCyc 17.0

Reactions in order:
1. UDP-α-D-glucose + isorhamnetin => isorhamnetin 3-O-glucoside + UDP (EC 2.4.1)
   no enzyme is linked to this step in the database
2. feruloyl-CoA + isorhamnetin 3-O-glucoside => isorhamnetin 3-O-(6"-O-feruloyl)-glucoside + coenzyme A (EC 2.3.1)
   enzyme: isorhamnetin 3-O-glucoside 6"-O-feruloyltransferase [Pinus sylvestris], gene not recorded (protein flavonol 3-O-glucoside 6"-O-acyltransferase); evidence: PMID 15752358. Note: Hydroxycinnamoyltransferase (HCT) activities have been identified and characterized in crude cell extracts from needles of Pinus sylvestris. A partially purified HCT acting on flavonol 3-O-glucosides, i.e. kaempferol-3-glucoside, isorhamnetin 3-O-glucoside and quercetin-3-glucoside was able to catalyze the transfer of 4-coumarate via the donor 4-coumaryl-CoA specifically to the glucose 6"-position of the flavonol 3-glucosides forming the corresponding kaempferol 3-O-(6"-O-p-coumaroyl)-glucoside, isorhamnetin 3-O-(6"-O-p-coumaroyl)-glucoside and quercetin 3-O-(6"-O-p-coumaroyl)-glucoside. The 6"-O-acyltransferase also accepted feruloyl-CoA as donor with comparable affinity and catalyzed the transfer of ferulate to the glucose 6"-position generating kaempferol 3-O-(6"-O-feruloyl)-glucoside, isorhamnetin 3-O-(6"-O-feruloyl)-glucoside and quercetin 3-O-(6"-O-feruloyl)-glucoside from the non-acylated precursor flavonols kaempferol-3-glucoside, isorhamnetin 3-O-glucoside and quercetin-3-glucoside, respectively. The 6"-O-acyltransferase was inactive with monoacylated flavonol 3-O-glucosides which demonstrates that the acylation pattern of the flavonol glucosides is 6" followed by 3". The best substrate for the 6"-O-acyltransferase was quercetin-3-glucoside indicating that a more polar B-ring is advantageous for the activity of the 6"-acyltransferase. With about half of the relative activity the 6"-O-acyltransferase also accepted flavonol galactosides which shows that the orientation of the hydroxyl groups at 3" and 4" are not crucial for activity.
3. (E)-4-coumaroyl-CoA + isorhamnetin 3-O-(6"-O-feruloyl)-glucoside => isorhamnetin 3-O-(3"-O-4-coumaroyl, 6"-O-feruloyl)-glucoside + coenzyme A (EC 2.3.1)
   enzyme: isorhamnetin 3-O-(6"-O-feruloyl)-glucoside 3"-coumaroyltransferase [Pinus sylvestris], gene not recorded (protein flavonol 3-O-glucoside 3"-O-coumaroyltransferase); evidence: PMID 15752358. Note: Hydroxycinnamoyltransferase (HCT) activities have been identified and characterized in crude cell extracts from needles of Pinus sylvestris. A partially purified HCT acting on flavonol 3-O-glucosides, i.e. kaempferol-3-glucoside, isorhamnetin 3-O-glucoside and quercetin-3-glucoside was able to catalyze the transfer of 4-coumarate via the donor 4-coumaryl-CoA specifically to the glucose 3"-position of the flavonol 3-glucosides forming the corresponding kaempferol 3-O-(3"-O-p-coumaroyl)-glucoside, isorhamnetin 3-O-(3"-O-p-coumaroyl)-glucoside and quercetin 3-O-(3'-O-p-coumaroyl)-glucoside. The 3"-O-coumaroyltransferase also catalyzed 6"-monoacylated (coumaroyl) flavonols such as kaempferol 3-O-(6"-O-p-coumaroyl)-glucoside, isorhamnetin 3-O-(6"-O-p-coumaroyl)-glucoside and quercetin 3-O-(3',6"-O-di-p-coumaroyl)-glucoside forming the 3",6"-diacylated flavonols,6,,6 and quercetin 3-O-(3',6"-O-di-p-coumaroyl)-glucoside, respectively. 6"-monoacylated (feruloyl) flavonols were also accepted yielding -O-p-coumaroyl, 6, -O-p-coumaroyl, 6 and -O-p-coumaroyl, 6 from the corresponding monoacylated flavonols kaempferol 3-O-(6"-O-feruloyl)-glucoside, isorhamnetin 3-O-(6"-O-feruloyl)-glucoside and quercetin 3-O-(6"-O-feruloyl)-glucoside. The 3"-O-coumaroyltransferase exhibited a considerably higher affinity towards 4-coumaryl-CoA than feruloyl-CoA. Consequently, although being able to produce 3"-ferulated flavonols with low effectivity in vitro such compounds have not been found in pine trees. The 3"-O-coumaroyltransferase showed a higher activity with kaempferol- and isorhamnetin 3-O-glucoside than with quercetin-3-glucoside indicating the importance of an more lipophilic B-ring for activity. In addition, the 3"-O-coumaroyltransferase was much less active when the hydroxyl group at position 4" had a axial configuration (e.g. kaempferol 3-O-β-D-galactoside) rather than a equatorial configuration (e.g. kaempferol-3-glucoside).
4. isorhamnetin 3-O-glucoside + (E)-4-coumaroyl-CoA => isorhamnetin 3-O-(6"-O-4-coumaroyl)-glucoside + coenzyme A (EC 2.3.1)
   enzyme: isorhamnetin 3-O-glucoside 6"-O-coumaroyltransferase [Pinus sylvestris], gene not recorded (protein flavonol 3-O-glucoside 6"-O-acyltransferase); evidence: PMID 15752358. Note: Hydroxycinnamoyltransferase (HCT) activities have been identified and characterized in crude cell extracts from needles of Pinus sylvestris. A partially purified HCT acting on flavonol 3-O-glucosides, i.e. kaempferol-3-glucoside, isorhamnetin 3-O-glucoside and quercetin-3-glucoside was able to catalyze the transfer of 4-coumarate via the donor 4-coumaryl-CoA specifically to the glucose 6"-position of the flavonol 3-glucosides forming the corresponding kaempferol 3-O-(6"-O-p-coumaroyl)-glucoside, isorhamnetin 3-O-(6"-O-p-coumaroyl)-glucoside and quercetin 3-O-(6"-O-p-coumaroyl)-glucoside. The 6"-O-acyltransferase also accepted feruloyl-CoA as donor with comparable affinity and catalyzed the transfer of ferulate to the glucose 6"-position generating kaempferol 3-O-(6"-O-feruloyl)-glucoside, isorhamnetin 3-O-(6"-O-feruloyl)-glucoside and quercetin 3-O-(6"-O-feruloyl)-glucoside from the non-acylated precursor flavonols kaempferol-3-glucoside, isorhamnetin 3-O-glucoside and quercetin-3-glucoside, respectively. The 6"-O-acyltransferase was inactive with monoacylated flavonol 3-O-glucosides which demonstrates that the acylation pattern of the flavonol glucosides is 6" followed by 3". The best substrate for the 6"-O-acyltransferase was quercetin-3-glucoside indicating that a more polar B-ring is advantageous for the activity of the 6"-acyltransferase. With about half of the relative activity the 6"-O-acyltransferase also accepted flavonol galactosides which shows that the orientation of the hydroxyl groups at 3" and 4" are not crucial for activity.
   follows step 1
5. (E)-4-coumaroyl-CoA + isorhamnetin 3-O-(6"-O-4-coumaroyl)-glucoside => isorhamnetin 3-O-(3",6"-O-di-4-coumaroyl)-glucoside + coenzyme A (EC 2.3.1)
   enzyme: isorhamnetin 3-O-(6"-O-p-coumaroyl)-glucoside 3"-coumaroyltransferase [Pinus sylvestris], gene not recorded (protein flavonol 3-O-glucoside 3"-O-coumaroyltransferase); evidence: PMID 15752358. Note: Hydroxycinnamoyltransferase (HCT) activities have been identified and characterized in crude cell extracts from needles of Pinus sylvestris. A partially purified HCT acting on flavonol 3-O-glucosides, i.e. kaempferol-3-glucoside, isorhamnetin 3-O-glucoside and quercetin-3-glucoside was able to catalyze the transfer of 4-coumarate via the donor 4-coumaryl-CoA specifically to the glucose 3"-position of the flavonol 3-glucosides forming the corresponding kaempferol 3-O-(3"-O-p-coumaroyl)-glucoside, isorhamnetin 3-O-(3"-O-p-coumaroyl)-glucoside and quercetin 3-O-(3'-O-p-coumaroyl)-glucoside. The 3"-O-coumaroyltransferase also catalyzed 6"-monoacylated (coumaroyl) flavonols such as kaempferol 3-O-(6"-O-p-coumaroyl)-glucoside, isorhamnetin 3-O-(6"-O-p-coumaroyl)-glucoside and quercetin 3-O-(3',6"-O-di-p-coumaroyl)-glucoside forming the 3",6"-diacylated flavonols,6,,6 and quercetin 3-O-(3',6"-O-di-p-coumaroyl)-glucoside, respectively. 6"-monoacylated (feruloyl) flavonols were also accepted yielding -O-p-coumaroyl, 6, -O-p-coumaroyl, 6 and -O-p-coumaroyl, 6 from the corresponding monoacylated flavonols kaempferol 3-O-(6"-O-feruloyl)-glucoside, isorhamnetin 3-O-(6"-O-feruloyl)-glucoside and quercetin 3-O-(6"-O-feruloyl)-glucoside. The 3"-O-coumaroyltransferase exhibited a considerably higher affinity towards 4-coumaryl-CoA than feruloyl-CoA. Consequently, although being able to produce 3"-ferulated flavonols with low effectivity in vitro such compounds have not been found in pine trees. The 3"-O-coumaroyltransferase showed a higher activity with kaempferol- and isorhamnetin 3-O-glucoside than with quercetin-3-glucoside indicating the importance of an more lipophilic B-ring for activity. In addition, the 3"-O-coumaroyltransferase was much less active when the hydroxyl group at position 4" had a axial configuration (e.g. kaempferol 3-O-β-D-galactoside) rather than a equatorial configuration (e.g. kaempferol-3-glucoside).
6. isorhamnetin 3-O-glucoside + (E)-4-coumaroyl-CoA => isorhamnetin 3-O-(3"-O-4-coumaroyl)-glucoside + coenzyme A (EC 2.3.1)
   enzyme: isorhamnetin 3-O-glucoside 3"-O-coumaroyltransferase [Pinus sylvestris], gene not recorded (protein flavonol 3-O-glucoside 3"-O-coumaroyltransferase); evidence: PMID 15752358. Note: Hydroxycinnamoyltransferase (HCT) activities have been identified and characterized in crude cell extracts from needles of Pinus sylvestris. A partially purified HCT acting on flavonol 3-O-glucosides, i.e. kaempferol-3-glucoside, isorhamnetin 3-O-glucoside and quercetin-3-glucoside was able to catalyze the transfer of 4-coumarate via the donor 4-coumaryl-CoA specifically to the glucose 3"-position of the flavonol 3-glucosides forming the corresponding kaempferol 3-O-(3"-O-p-coumaroyl)-glucoside, isorhamnetin 3-O-(3"-O-p-coumaroyl)-glucoside and quercetin 3-O-(3'-O-p-coumaroyl)-glucoside. The 3"-O-coumaroyltransferase also catalyzed 6"-monoacylated (coumaroyl) flavonols such as kaempferol 3-O-(6"-O-p-coumaroyl)-glucoside, isorhamnetin 3-O-(6"-O-p-coumaroyl)-glucoside and quercetin 3-O-(3',6"-O-di-p-coumaroyl)-glucoside forming the 3",6"-diacylated flavonols,6,,6 and quercetin 3-O-(3',6"-O-di-p-coumaroyl)-glucoside, respectively. 6"-monoacylated (feruloyl) flavonols were also accepted yielding -O-p-coumaroyl, 6, -O-p-coumaroyl, 6 and -O-p-coumaroyl, 6 from the corresponding monoacylated flavonols kaempferol 3-O-(6"-O-feruloyl)-glucoside, isorhamnetin 3-O-(6"-O-feruloyl)-glucoside and quercetin 3-O-(6"-O-feruloyl)-glucoside. The 3"-O-coumaroyltransferase exhibited a considerably higher affinity towards 4-coumaryl-CoA than feruloyl-CoA. Consequently, although being able to produce 3"-ferulated flavonols with low effectivity in vitro such compounds have not been found in pine trees. The 3"-O-coumaroyltransferase showed a higher activity with kaempferol- and isorhamnetin 3-O-glucoside than with quercetin-3-glucoside indicating the importance of an more lipophilic B-ring for activity. In addition, the 3"-O-coumaroyltransferase was much less active when the hydroxyl group at position 4" had a axial configuration (e.g. kaempferol 3-O-β-D-galactoside) rather than a equatorial configuration (e.g. kaempferol-3-glucoside).
   follows step 1
7. isorhamnetin 3-O-glucoside + (E)-4-coumaroyl-CoA => isorhamnetin 3-O-(4"-O-4-coumaroyl)-glucoside + coenzyme A (EC 2.3.1)
   enzyme: isorhamnetin 3-O-glucoside 4"-O-coumaroyltransferase [Pinus sylvestris], gene not recorded (protein flavonol 3-O-glucoside 4"-O-coumaroyltransferase); evidence: PMID 15752358. Note: Hydroxycinnamoyltransferase (HCT) activities have been identified and characterized in crude cell extracts from needles of Pinus sylvestris. An HCT acting on flavonol 3-O-glucosides, i.e. kaempferol-3-glucoside, isorhamnetin 3-O-glucoside and quercetin-3-glucoside was able to catalyze the transfer of 4-coumarate via the donor 4-coumaryl-CoA specifically to the glucose 4"-position of the flavonol 3-glucosides forming the corresponding kaempferol 3-O-(4"-O-p-coumaroyl)-glucoside, isorhamnetin 3-O-(4"-O-p-coumaroyl)-glucoside and quercetin 3-O-(4"-O-p-coumaroyl)-glucoside. The 4"-O-coumaroyltransferase also catalyzed the 4"- acylation of kaempferol 3-O-(6"-O-p-coumaroyl)-glucoside yielding the diacylated compound,6.
   follows step 1

Pathway name: flavonol acylglucoside biosynthesis II-isorhamnetin derivatives

Identifier: PWY-7171
Pathway class: Flavonol Biosynthesis
Linked pathways: isorhamnetin -> methylquercetin biosynthesis
Expected taxonomic range: Spermatophyta
References: PMID 16898012, 15752358

Summary:
Flavonol 3-glucosides esterified with hydroxycinnamic acids have been found very effective compounds in screening out ultraviolet-B radiation (280-320 nm). In Pinus sylvestris needles the most abundant UV-B protective pigments are mono- and diacylated flavonol 3-glucoside which are esterified with 4-coumarate and ferulate on the 3" and 6"-position of the glucose molecule. Although kaempferol acylglucosides dominate both isorhamnetin- and quercetin acylglucosides are major UV-screening pigments found in pine needles. The soluble and cell-wall bound flavonol acylglucosides, e.g. derivatives of isorhamnetin (this pathway) are accumulating in the epidermal layer of the needles, hence efficiently shielding and protecting the mesophyll cells from UV-B radiation. Based on data obtained from UV experiments on Pinus sylvestris needles it appears that the soluble flavonol glucosides are first generated within the cell and then transported to the cell wall where the acylation with 4-coumarate and ferulate and association with cell wall components takes place [PMID 16898012]. UV-B radiation induces the formation of diacylated flavonol glucosides. Flavonol acylglucosides were strongly induced after exposure to UV-B radiation whereas the content of hydroxycinnamic acids remained unchanged. The biosynthesis of acylated flavonol glucosides appears to occur in a seasonal fashion. The soluble flavonol glucosides, i.e. kaempferol-3-glucoside, isorhamnetin 3-O-glucoside and quercetin-3-glucoside peak in June at the beginning of needle development and act at this time as the prominent UV-screening pigments. In July the more effective diacylated flavonol glucosides, e.g.,6 are formed and resume the role of UV-protective pigments (see also flavonol acylglucoside biosynthesis I - kaempferol derivatives, flavonol acylglucoside biosynthesis III - quercetin derivatives). Three hydroxycinnamoyl transferases (HCT) have been identified and characterized in cell extracts of Pinus sylvestris needles. The HCT's catalyze the addition of 4-coumarate and ferulate in a position-specific manner and have been characterized as 3"-, 4"- and 6"-HCT's [PMID 15752358]. The 6"-HCT was inducible by UV-B radiation and present in the first year needle's development whereas the 3"-HCT was constitutively expressed and showed high values throughout a 2 year period of needle development [PMID 16898012]. The 4"-acylation was an unexpected activity as 4"-acylated compounds have not yet been identified in Pinus species. However, similar flavonol acylglucoside with the 4"-pattern have been found in broadleaf species such as oak indicating the potential occurrence of minor flavonol acylglucoside in other species as well. The sequence of acylation has been determined as 3" followed by 6". The 3"-position of pine flavonol acylglucosides is invariably acylated with 4-coumarate whereas the 6"-position can be acylated with either 4-coumarate or ferulate [PMID 15752358].
